5,7-dihydroxy-6-methoxy-2-phenylchromen-4-one
Homo sapiens, Comparative Toxicogenomics Database, MeSH C080669

5,7-dihydroxy-6-methoxy-2-phenylchromen-4-one results in decreased expression of protein:
- BCL2, CASP3, CASP9 (PMID 19135124)
- FOS, MMP2, MMP9 (PMID 22245252)

5,7-dihydroxy-6-methoxy-2-phenylchromen-4-one results in decreased activity of protein:
- ABCG2, SLC22A6, SLCO1B1 (PMID 32305507)
- ABCB1 (PMID 30790579)
- SLC22A8 (PMID 32159797)

5,7-dihydroxy-6-methoxy-2-phenylchromen-4-one results in decreased expression of mRNA:
- MMP2, MMP9 (PMID 22245252)
- ABCB1 (PMID 23470866)

5,7-dihydroxy-6-methoxy-2-phenylchromen-4-one results in increased expression of protein modified form:
- CHEK2, TP53 (PMID 23470866)

5,7-dihydroxy-6-methoxy-2-phenylchromen-4-one results in increased expression of protein:
- CYP1A1 (PMID 37515497)
- TIMP2 (PMID 22245252)

5,7-dihydroxy-6-methoxy-2-phenylchromen-4-one results in decreased phosphorylation of protein:
- MAPK1, MAPK3 (PMID 22245252)

5,7-dihydroxy-6-methoxy-2-phenylchromen-4-one results in increased cleavage of protein:
- CASP8 (PMID 19135124)

5,7-dihydroxy-6-methoxy-2-phenylchromen-4-one results in increased degradation of protein:
- PARP1 (PMID 19135124)

Interactions in context:
- 5,7-dihydroxy-6-methoxy-2-phenylchromen-4-one inhibits the reaction [ABCB1 protein results in increased transport of Digoxin] (PMID 30790579)
- 5,7-dihydroxy-6-methoxy-2-phenylchromen-4-one results in decreased expression of and results in decreased activity of ABCB1 protein (PMID 23470866)
- diacetyldiphenylurea bisguanylhydrazone inhibits the reaction [5,7-dihydroxy-6-methoxy-2-phenylchromen-4-one results in decreased expression of ABCB1 mRNA] (PMID 23470866)
- 5,7-dihydroxy-6-methoxy-2-phenylchromen-4-one inhibits the reaction [ABCG2 protein results in increased uptake of lucifer yellow] (PMID 32305507)
- 5,7-dihydroxy-6-methoxy-2-phenylchromen-4-one inhibits the reaction [Bleomycin results in increased expression of CCL8 mRNA] (PMID 32554301)
- diacetyldiphenylurea bisguanylhydrazone inhibits the reaction [5,7-dihydroxy-6-methoxy-2-phenylchromen-4-one results in increased expression of CHEK2 protein modified form] (PMID 23470866)
- 5,7-dihydroxy-6-methoxy-2-phenylchromen-4-one inhibits the reaction [Bleomycin results in increased expression of CSF2 mRNA] (PMID 32554301)
- 5,7-dihydroxy-6-methoxy-2-phenylchromen-4-one inhibits the reaction [Bleomycin results in increased expression of CXCL1 mRNA] (PMID 32554301)
- 5,7-dihydroxy-6-methoxy-2-phenylchromen-4-one inhibits the reaction [Bleomycin results in increased expression of CXCL8 mRNA] (PMID 32554301)
- 5,7-dihydroxy-6-methoxy-2-phenylchromen-4-one inhibits the reaction [Ethanol results in increased expression of FASN protein] (PMID 29476730)
- HIF1A protein inhibits the reaction [5,7-dihydroxy-6-methoxy-2-phenylchromen-4-one inhibits the reaction [Ethanol results in increased expression of FASN protein]] (PMID 29476730)
- 5,7-dihydroxy-6-methoxy-2-phenylchromen-4-one inhibits the reaction [Ethanol results in increased expression of and affects the localization of HIF1A protein] (PMID 29476730)
- HIF1A protein inhibits the reaction [5,7-dihydroxy-6-methoxy-2-phenylchromen-4-one inhibits the reaction [Ethanol results in decreased expression of PPARA protein]] (PMID 29476730)
- HIF1A protein inhibits the reaction [5,7-dihydroxy-6-methoxy-2-phenylchromen-4-one inhibits the reaction [Ethanol results in increased expression of SCD protein]] (PMID 29476730)
- HIF1A protein inhibits the reaction [5,7-dihydroxy-6-methoxy-2-phenylchromen-4-one inhibits the reaction [Ethanol results in increased expression of SREBF1 protein]] (PMID 29476730)
- 5,7-dihydroxy-6-methoxy-2-phenylchromen-4-one inhibits the reaction [Bleomycin results in increased expression of IL1A mRNA] (PMID 32554301)
- 5,7-dihydroxy-6-methoxy-2-phenylchromen-4-one inhibits the reaction [Bleomycin results in increased expression of IL1B mRNA] (PMID 32554301)
- 5,7-dihydroxy-6-methoxy-2-phenylchromen-4-one inhibits the reaction [Bleomycin results in increased expression of IL6 mRNA] (PMID 32554301)
- 5,7-dihydroxy-6-methoxy-2-phenylchromen-4-one inhibits the reaction [Tetradecanoylphorbol Acetate results in increased phosphorylation of MAPK1 protein] (PMID 22245252)
- 5,7-dihydroxy-6-methoxy-2-phenylchromen-4-one inhibits the reaction [Tetradecanoylphorbol Acetate results in increased phosphorylation of MAPK3 protein] (PMID 22245252)
- 5,7-dihydroxy-6-methoxy-2-phenylchromen-4-one inhibits the reaction [Bleomycin results in increased expression of MMP3 mRNA] (PMID 32554301)
- 5,7-dihydroxy-6-methoxy-2-phenylchromen-4-one inhibits the reaction [Tetradecanoylphorbol Acetate results in increased expression of and results in increased activity of MMP9 protein] (PMID 22245252)
- 5,7-dihydroxy-6-methoxy-2-phenylchromen-4-one inhibits the reaction [Bleomycin results in increased expression of NFKBIZ mRNA] (PMID 32554301)
- 5,7-dihydroxy-6-methoxy-2-phenylchromen-4-one inhibits the reaction [Ethanol results in decreased expression of PPARA protein] (PMID 29476730)
- 5,7-dihydroxy-6-methoxy-2-phenylchromen-4-one inhibits the reaction [Tetradecanoylphorbol Acetate affects the localization of PRKCD protein] (PMID 22245252)
- 5,7-dihydroxy-6-methoxy-2-phenylchromen-4-one inhibits the reaction [Ethanol results in increased expression of SCD protein] (PMID 29476730)
- 5,7-dihydroxy-6-methoxy-2-phenylchromen-4-one inhibits the reaction [SLC22A6 protein results in increased uptake of p-Aminohippuric Acid] (PMID 32305507)
- 5,7-dihydroxy-6-methoxy-2-phenylchromen-4-one inhibits the reaction [SLC22A8 protein results in increased uptake of estrone sulfate] (PMID 32305507)
- 5,7-dihydroxy-6-methoxy-2-phenylchromen-4-one inhibits the reaction [SLCO1B1 protein results in increased uptake of estradiol-17 beta-glucuronide] (PMID 32305507)
- SLCO1B1 protein results in increased uptake of 5,7-dihydroxy-6-methoxy-2-phenylchromen-4-one (PMID 32305507)
- SLCO1B3 protein results in increased uptake of 5,7-dihydroxy-6-methoxy-2-phenylchromen-4-one (PMID 32305507)
- 5,7-dihydroxy-6-methoxy-2-phenylchromen-4-one inhibits the reaction [Ethanol results in increased expression of SREBF1 protein] (PMID 29476730)
- diacetyldiphenylurea bisguanylhydrazone inhibits the reaction [5,7-dihydroxy-6-methoxy-2-phenylchromen-4-one results in increased expression of TP53 protein modified form] (PMID 23470866)

Effects on cell and tissue processes:
- 5,7-dihydroxy-6-methoxy-2-phenylchromen-4-one inhibits the reaction [Ethanol results in increased apoptotic process], in Hepatocytes, Cell Line (PMID 29476730)
- [5,7-dihydroxy-6-methoxy-2-phenylchromen-4-one results in increased susceptibility to Paclitaxel] which results in decreased cellular metabolic process, in Breast, Cell Line, Tumor (PMID 30790579)
- 5,7-dihydroxy-6-methoxy-2-phenylchromen-4-one affects I-kappaB kinase/NF-kappaB signaling, in MCF-7 Cells (PMID 23470866)
- 5,7-dihydroxy-6-methoxy-2-phenylchromen-4-one affects inflammatory response (PMID 23470866)
- 5,7-dihydroxy-6-methoxy-2-phenylchromen-4-one inhibits the reaction [Ethanol results in increased lipid droplet formation], in Hepatocytes, Cell Line (PMID 29476730)
- HIF1A protein affects the reaction [5,7-dihydroxy-6-methoxy-2-phenylchromen-4-one inhibits the reaction [Ethanol results in increased lipid droplet formation]], in Hepatocytes, Cell Line (PMID 29476730)
- 5,7-dihydroxy-6-methoxy-2-phenylchromen-4-one affects negative regulation of NF-kappaB transcription factor activity, in MCF-7 Cells (PMID 23470866)
- 5,7-dihydroxy-6-methoxy-2-phenylchromen-4-one affects negative regulation of NIK/NF-kappaB signaling, in MCF-7 Cells (PMID 23470866)
- 5,7-dihydroxy-6-methoxy-2-phenylchromen-4-one affects regulation of cell cycle, in MCF-7 Cells (PMID 23470866)
- [5,7-dihydroxy-6-methoxy-2-phenylchromen-4-one results in increased expression of CHEK2 protein modified form] which affects regulation of cell cycle, in MCF-7 Cells (PMID 23470866)
- diacetyldiphenylurea bisguanylhydrazone inhibits the reaction [5,7-dihydroxy-6-methoxy-2-phenylchromen-4-one affects regulation of cell cycle], in MCF-7 Cells (PMID 23470866)
- 5,7-dihydroxy-6-methoxy-2-phenylchromen-4-one inhibits the reaction [ABCB1 protein affects regulation of response to drug], in MCF-7 Cells (PMID 23470866)
- 5,7-dihydroxy-6-methoxy-2-phenylchromen-4-one affects signal transduction by p53 class mediator, in MCF-7 Cells (PMID 23470866)
